EC 3.4.23.16: HIV-1 retropepsin (BRENDA) (part 14 of 19)
Reaction: specific for a P1 residue that is hydrophobic, and P1' variable, but often Pro

IC50 (continued):
- 0.03 mM for (3S,4aS,8aS)-N-tert-butyl-2-[(2R,3S)-2-hydroxy-3-[(3-hydroxy-2-methylbenzoyl)amino]-4-(thiophen-2-yl)butyl]decahydroisoquinoline-3-carboxamide; Human immunodeficiency virus 1 [Bonini 2010]
- 0.0372 mM for (S)-1-benzyl-3-(1-benzyl-2-oxo-ethyl)-1-piperidin-1-yl-urea; Human immunodeficiency virus 1 [Waibel 2009]
- 0.0389 mM for manassantin A; Human immunodeficiency virus 1 [Lee 2010]
- 0.0445 mM for (S,S)-1-[1-benzyl-3-(1-benzyl-2-oxo-ethyl)-ureido]-pyrrolidine-2-carboxylic acid tert-butylamide; Human immunodeficiency virus 1 [Waibel 2009]
- 0.0445 mM for dryopteric acid B; Human immunodeficiency virus 1 [Lee 2008b]
- 0.05 mM for (3R,4aR,8aR)-N-tert-butyl-2-[(R)-2-hydroxy-3-(N-(2-phenylethyl)-4-aminophenylsulfonamido)propyl]decahydroisoquinoline-3-carboxamide; Human immunodeficiency virus 1 [Zhou 2008]
- 0.06 mM for (1S)-2-methyl-1-[1-[(1S)-1-[1-[(1S)-1-[1-[(1S)-2-methyl-1-[1-[(1R)-1-phenylethyl]-1H-1,2,3-triazol-4-yl]propyl]-1H-1,2,3-triazol-4-yl]-2-phenylethyl]-1H-1,2,3-triazol-4-yl]-2-phenylethyl]-1H-1,2,3-triazol-4-yl]propan-1-amine; Human immunodeficiency virus 1 [Jochim 2009]
- 0.068 mM for 4-formylphenoxyacetyl-Phe-PSI(S,S,S)[OH]-Phe-4-acetylphenoxyacetyl (IC50: 0.068 mM); Human immunodeficiency virus 1 [Tossi 2003]
- 0.072 mM for (1S)-1-[1-[(1S)-1-[1-[(1S)-1-[1-[(1S)-1-[1-[(2S)-1-(methylamino)-1-oxo-3-phenylpropan-2-yl]-1H-1,2,3-triazol-4-yl]-2-phenylethyl]-1H-1,2,3-triazol-4-yl]-2-phenylethyl]-1H-1,2,3-triazol-4-yl]-2-phenylethyl]-1H-1,2,3-triazol-4-yl]-2-phenylethanaminium; Human immunodeficiency virus 1 [Jochim 2009]
- 0.072 mM for ATBI (recombinant ATBI); Human immunodeficiency virus 1 [Vathipadiekal 2010]
- 0.078 mM for (1S)-2-phenyl-1-[1-[(1S)-2-phenyl-1-[1-[(1S)-2-phenyl-1-[1-[(1R)-1-phenylethyl]-1H-1,2,3-triazol-4-yl]ethyl]-1H-1,2,3-triazol-4-yl]ethyl]-1H-1,2,3-triazol-4-yl]ethanaminium; Human immunodeficiency virus 1 [Jochim 2009]
- 0.08 mM for 4-formylphenoxyacetyl-Phe-PSI(S,R,S)[OH]-Phe-4-acetylphenoxyacetyl (IC50: 0.08 mM); Human immunodeficiency virus 1 [Tossi 2003]
- 0.08 mM for Ac-TVSFNF (IC50: 0.08 mM); Human immunodeficiency virus 1 [Schramm 1993]
- 0.101 mM for 1-[(1S)-2-methyl-1-[1-[(1S)-1-[1-[(1S)-1-[1-[(1S)-2-methyl-1-[1-[(1R)-1-phenylethyl]-1H-1,2,3-triazol-4-yl]propyl]-1H-1,2,3-triazol-4-yl]-2-phenylethyl]-1H-1,2,3-triazol-4-yl]-2-phenylethyl]-1H-1,2,3-triazol-4-yl]propyl]-4-(2-phenylethyl)-1H-1,2,3-triazole; Human immunodeficiency virus 1 [Jochim 2009]
- 0.11 mM for 4-hydroxy-3-(4-phenylbutyl)-2H-chromen-2-one; Human immunodeficiency virus 1 [Deeb 2010]
- 0.12 mM for 3-benzyl-4-hydroxy-2H-chromen-2-one; Human immunodeficiency virus 1 [Deeb 2010]
- 0.129 mM for (1S)-2-methyl-1-[1-[(1S)-2-phenyl-1-[1-[(1S)-2-phenyl-1-[1-[(1R)-1-phenylethyl]-1H-1,2,3-triazol-4-yl]ethyl]-1H-1,2,3-triazol-4-yl]ethyl]-1H-1,2,3-triazol-4-yl]propan-1-aminium; Human immunodeficiency virus 1 [Jochim 2009]
- 0.131 mM for (1S)-2-methyl-1-[1-[(1S)-2-methyl-1-[1-[(1S)-1-[1-[(1S)-2-methyl-1-[1-[(1R)-1-phenylethyl]-1H-1,2,3-triazol-4-yl]propyl]-1H-1,2,3-triazol-4-yl]-2-phenylethyl]-1H-1,2,3-triazol-4-yl]propyl]-1H-1,2,3-triazol-4-yl]propan-1-amine; Human immunodeficiency virus 1 [Jochim 2009]
- 0.169 mM for (S,S,S,S)-1-[1-benzyl-3-(1-benzyl-2-oxo-ethyl)-ureido]-pyrrolidine-2-carboxylic acid [1-(1-tert-butylcarbamoyl-2-methyl-propylcarbamoyl)-2-methyl-butyl]-amide; Human immunodeficiency virus 1 [Waibel 2009]
- 0.19 mM for Ac-HMSFNL (IC50: 0.19 mM); Human immunodeficiency virus 1 [Schramm 1993]
- 0.204 mM for 1-[(3R)-3-benzyl-3-([N-[(benzyloxy)carbonyl]-L-valyl]amino)-4-oxobutyl]-L-prolyl-N-tert-butyl-L-valinamide; Human immunodeficiency virus 1 [Waibel 2009]
- 0.28 mM for SFNL (IC50: 0.28 mM); Human immunodeficiency virus 1 [Schramm 1993]
- 0.31 mM for SFNLE (IC50: 0.31 mM); Human immunodeficiency virus 1 [Schramm 1993]
- 0.341 mM for 1-(benzyl[[(2S)-1-oxo-3-phenylpropan-2-yl]carbamoyl]amino)-L-prolyl-N-tert-butyl-L-valinamide; Human immunodeficiency virus 1 [Waibel 2009]
- 0.38 mM for (3R,4aR,8aR)-N-tert-butyl-2-[(R)-2-hydroxy-3-(N-isobutyl-3-aminophenylsulfonamido)propyl]decahydroisoquinoline-3-carboxamide; Human immunodeficiency virus 1 [Zhou 2008]
- 0.38 mM for Thr-Leu-Asn-Leu (IC50: 0.38 mM); Human immunodeficiency virus 1 [Schramm 1993]
- 0.41 mM for IGRNLLTQIGCTLNF (IC50: 0.41 mM); Human immunodeficiency virus 1 [Schramm 1993]
- 0.44 mM for Ac-QIGMTLNF (IC50: 0.44 mM); Human immunodeficiency virus 1 [Schramm 1993]
- 0.45 mM for Thr-Phe-Asn-Phe (IC50: 0.45 mM); Human immunodeficiency virus 1 [Schramm 1993]
- 0.47 mM for (3R,4aR,8aR)-N-tert-butyl-2-[(R)-2-hydroxy-3-(N-propyl-4-aminophenylsulfonamido)propyl]decahydroisoquinoline-3-carboxamide; Human immunodeficiency virus 1 [Zhou 2008]
- 0.47 mM for Ser-Leu-Asn-Phe (IC50: 0.47 mM); Human immunodeficiency virus 1 [Schramm 1993]
- 0.543 mM for (R)-1-benzyl-3-(1-benzyl-2-oxo-ethyl)-1-piperidin-1-yl-urea; Human immunodeficiency virus 1 [Waibel 2009]
- 0.545 mM for 1-[(3R)-3-benzyl-3-([N-[(benzyloxy)carbonyl]-L-valyl]amino)-4-oxobutyl]-N-tert-butyl-L-prolinamide; Human immunodeficiency virus 1 [Waibel 2009]
- 0.67 mM for L-700,417 (IC50: 0.67 mM); Human immunodeficiency virus 1 [Ringe 1994]
- 0.8 mM for RTLNLGL (IC50 is above 0.8 mM); Human immunodeficiency virus 1 [Schramm 1993]
- 0.8 mM for TLNLGF (IC50 is above 0.8 mM); Human immunodeficiency virus 1 [Schramm 1993]
- 0.87 mM for Arg-Leu-Asn-Phe (IC50: 0.87 mM); Human immunodeficiency virus 1 [Schramm 1993]
- 1 mM for Thr-Leu-Asn-Tyr (IC50 is about 1 mM); Human immunodeficiency virus 1 [Schramm 1993]
- 1.5 mM for Ac-TLNF (IC50: 1.5 mM); Human immunodeficiency virus 1 [Schramm 1993]
- 2 mM for 4-Benzyl-1-[2-hydroxy-4-(2-hydroxy-indan-1-ylcarbamoyl)-5-phenyl-pentyl]-piperazine-2-carboxylic acid tert-butylamide (IC50: 2.0 mM); Human immunodeficiency virus 1 [Vacca 1994]
- 2 mM for Ac-TLNF-NH2 (IC50 is above 2 mM); Human immunodeficiency virus 1 [Schramm 1993]
- 2 mM for Thr-Leu-Asn-Phe-NH2 (IC50 is above 2 mM); Human immunodeficiency virus 1 [Schramm 1993]
- for 3-(4,8-dimethyl-3,7-nonadienyl)-(5R)-(2,5-dihydroxyphenyl)-2(5H)-furanone (IC50: 0.0075 mg/ml); Human immunodeficiency virus 1 [El Dine 2009]
- for ganomycin B (IC50: 0.001 mg/ml); Human immunodeficiency virus 1 [El Dine 2009]
- for pepstatin A (IC50: 0.001 mg/ml); Human immunodeficiency virus 1 [El Dine 2009]
- for schisanlactone A (IC50: 0.005 mg/ml); Human immunodeficiency virus 1 [El Dine 2009]

KM:
- kinetics, LAI wild-type enzyme; Human immunodeficiency virus 1 [Clemente 2004]
- molecular dynamics technique simulation of pH effecting the enzyme dynamics, effects of Na+ and Cl- ions, overview; Human immunodeficiency virus 1 [Kovalskyy 2005]
- substrate specificity and kinetics of wild-type and mutant enzymes, overview; Human immunodeficiency virus 1 [Liu 2005]
- 0.00069 mM for 2-aminobenzoyl-TI-Nle-Phe(NO2)-ER (pH 5.2, 2.0 M NaCl); Human immunodeficiency virus 1 [Szeltner 1996a]
- 0.00084 mM for 2-aminobenzoyl-TI-Nle-Phe(NO2)-ER (pH 4.5, 0.1 M NaCl); Human immunodeficiency virus 1 [Szeltner 1996a]
- 0.0021 mM for 2-aminobenzoyl-TI-Nle-Phe(NO2)-QR-NH2 (pH 6.0, 25°C); Human immunodeficiency virus 1 [Porter 2002]
- 0.0052 mM for Abz-Arg-Val-Nle-(p-nitro)Phe-Phe-Glu-Ala-Nle-NH2 (wild-type, pH 5.5); Human immunodeficiency virus 1 [Boettcher 2008]
- 0.00598 mM for 2-aminobenzoyl-TI-Nle-Phe(NO2)-QR (pH 5.0, 2.0 M NaCl); Human immunodeficiency virus 1 [Szeltner 1996a]
- 0.006 mM for Lys-Ala-Arg-Val-Nle-Phe(4-NO2)-Glu-Ala-Nle-NH2 (37°C, pH 4.7, mutant enzyme N88D); Human immunodeficiency virus 1 [Kozisek 2007]
- 0.007 mM for PAFVLAEAMR (mutant enzyme R8K); Human immunodeficiency virus 1 [Ridky 1998]
- 0.00873 mM for 2-aminobenzoyl-TI-Nle-Phe(NO2)-QR (pH 4.9, 1.0 M NaCl); Human immunodeficiency virus 1 [Szeltner 1996a]
- 0.009 mM for PAFVLAEAMR (mutant enzyme I84V); Human immunodeficiency virus 1 [Ridky 1998]
- 0.009 mM for PAFVLAEAMR (wild-type enzyme); Human immunodeficiency virus 1 [Ridky 1998]
- 0.0097 mM for Abz-Ala-Arg-Val-Nle-(p-nitro)Phe-Phe-Glu-Ala-Nle-NH2 (wild-type, pH 5.5); Human immunodeficiency virus 1 [Boettcher 2008]
- 0.0098 mM for His-Lys-Ala-Arg-Val-Leu-(4-nitro)Phe-Glu-Ala-Nle-Ser-amide; Human immunodeficiency virus 1 [Yamazaki 1994]
- 0.01 mM for Lys-Ala-Arg-Val-Nle-Phe(4-NO2)-Glu-Ala-Nle-Gly (37°C, pH 4.7, HIV-1 subtype B protease mutant L90M); Human immunodeficiency virus 1 [Coman 2008]
- 0.01 mM for PAFVLAEAMR (mutant enzyme V32I); Human immunodeficiency virus 1 [Ridky 1998]
- 0.01 mM for PARVLVEAMR (mutant enzyme G48V/L90M); Human immunodeficiency virus 1 [Ridky 1998]
- 0.011 mM for Lys-Ala-Arg-Val-Nle-Phe(4-NO2)-Glu-Ala-Nle-NH2 (37°C, pH 4.7, mutant enzyme L90M); Human immunodeficiency virus 1 [Kozisek 2007]
- 0.012 mM for Ac-HGWILAEHGD-NH2 (pH 6.0, 37°C); Human immunodeficiency virus 1 [Meek 1994]
- 0.013 mM for PAFVLAEAMR (mutant enzyme V82T/I84V); Human immunodeficiency virus 1 [Ridky 1998]
- 0.013 mM for PARVLFEAMR (mutant enzyme V32I); Human immunodeficiency virus 1 [Ridky 1998]
- 0.014 mM for Lys-Ala-Arg-Val-Nle-Phe(4-NO2)-Glu-Ala-Nle-NH2 (37°C, pH 4.7, mutant enzyme A71V); Human immunodeficiency virus 1 [Kozisek 2007]
- 0.014 mM for PARVLVEAMR (mutant enzyme V32I); Human immunodeficiency virus 1 [Ridky 1998]
- 0.0146 mM for Abz-Thr-Ile-Nle-(p-nitro)Phe-Gln-Arg-NH2 (wild-type, pH 5.5); Human immunodeficiency virus 1 [Boettcher 2008]
- 0.015 mM for Lys-Ala-Arg-Val-Nle-Phe(4-NO2)-Glu-Ala-Nle-NH2 (37°C, pH 4.7, wild-type enzyme); Human immunodeficiency virus 1 [Kozisek 2007]
- 0.015 mM for PARVLVEAMR (mutant enzyme I84V); Human immunodeficiency virus 1 [Ridky 1998]
- 0.0152 mM for 2-aminobenzoyl-TI-Nle-Phe(NO2)-QR (pH 4.u, 0.1 M NaCl); Human immunodeficiency virus 1 [Szeltner 1996a]
- 0.016 mM for IRKILFLDG (pH 5.6, 37°C, autolysis resistant enzyme form PR with the mutations Q7K/L33I/L63I/C67A/C95A); Human immunodeficiency virus 1 [Ishima 2001]
- 0.016 mM for Lys-Ala-Arg-Val-Nle-Phe(4-NO2)-Glu-Ala-Nle-Gly (37°C, pH 4.7, HIV-1 subtype B protease mutant N88D); Human immunodeficiency virus 1 [Coman 2008]
- 0.016 mM for PARVLVEAMR (mutant enzyme V82T); Human immunodeficiency virus 1 [Ridky 1998]
- 0.017 mM for Lys-Ala-Arg-Val-Nle-Phe(4-NO2)-Glu-Ala-Nle-Gly (37°C, pH 4.7, HIV-1 subtype C protease); Human immunodeficiency virus 1 [Coman 2008]
- 0.018 mM for Lys-Ala-Arg-Val-Nle-Phe(4-NO2)-Glu-Ala-Nle-NH2 (37°C, pH 4.7, mutant enzyme D30N); Human immunodeficiency virus 1 [Kozisek 2007]
- 0.018 mM for Lys-Ala-Arg-Val-Nle-Phe(4-NO2)-Glu-Ala-Nle-NH2 (37°C, pH 4.7, mutant enzyme D30N/N88D); Human immunodeficiency virus 1 [Kozisek 2007]
- 0.019 mM for Lys-Ala-Arg-Val-Nle-Phe(4-NO2)-Glu-Ala-Nle-Gly (37°C, pH 4.7, HIV-1 subtype B protease D30N/N88D); Human immunodeficiency virus 1 [Coman 2008]
- 0.0195 mM for Lys-Ala-Arg-Val-Nle-Phe(4-NO2)-Glu-Ala-Nle-Gly (37°C, pH 4.7, HIV-1 subtype B protease); Human immunodeficiency virus 1 [Coman 2008]
- 0.02 mM for PARVLFEAMR (wild-type enzyme); Human immunodeficiency virus 1 [Ridky 1998]
- 0.021 mM for KARVLAEAMS (pH 5.6, 37°C, autolysis resistant enzyme form PR with the mutations Q7K/L33I/L63I/C67A/C95A); Human immunodeficiency virus 1 [Ishima 2001]
- 0.022 mM for Lys-Ala-Arg-Val-Nle-Phe(4-NO2)-Glu-Ala-Nle-Gly (37°C, pH 4.7, HIV-1 subtype B protease mutant N88D); Human immunodeficiency virus 1 [Coman 2008]
- 0.0227 mM for Abz-Lys-Ala-Arg-Val-Nle-(p-nitro)Phe-Phe-Glu-Ala-Nle-NH2 (wild-type, pH 5.5); Human immunodeficiency virus 1 [Boettcher 2008]
- 0.023 mM for Lys-Ala-Arg-Val-Nle-Phe(4-NO2)-Glu-Ala-Nle-Gly (37°C, pH 4.7, HIV-1 subtype B protease D30N/L90M); Human immunodeficiency virus 1 [Coman 2008]
- 0.023 mM for Lys-Ala-Arg-Val-Nle-Phe(4-NO2)-Glu-Ala-Nle-Gly (37°C, pH 4.7, HIV-1 subtype B protease mutant L90M); Human immunodeficiency virus 1 [Coman 2008]
- 0.023 mM for PARVLIEAMR (wild-type enzyme); Human immunodeficiency virus 1 [Ridky 1998]
- 0.024 mM for Lys-Ala-Arg-Val-Nle-Phe(4-NO2)-Glu-Ala-Nle-Gly (37°C, pH 4.7, HIV-1 subtype B protease N88D/L90M); Human immunodeficiency virus 1 [Coman 2008]
- 0.024 mM for Lys-Ala-Arg-Val-Nle-Phe(4-NO2)-Glu-Ala-Nle-NH2 (37°C, pH 4.7, mutant enzyme D30N/A71V); Human immunodeficiency virus 1 [Kozisek 2007]
- 0.024 mM for PARVLMEAMR (mutant enzyme G48V/L90M); Human immunodeficiency virus 1 [Ridky 1998]
- 0.024 mM for PARVLMEAMR (mutant enzyme R8K); Human immunodeficiency virus 1 [Ridky 1998]
- 0.024 mM for PARVLVEAMR (mutant enzyme V82T/I84V); Human immunodeficiency virus 1 [Ridky 1998]
- 0.025 mM for Arg-Glu(EDANS)-Ser-Gln-Asn-Tyr-Pro-Ile-Val-Gln-Lys(DABCYL)-Arg; Human immunodeficiency virus 1 [Waibel 2009]
- 0.025 mM for PARVLFEAMR (mutant enzyme G48V/L90M); Human immunodeficiency virus 1 [Ridky 1998]
- 0.027 mM for Lys-Ala-Arg-Val-Nle-Phe(4-NO2)-Glu-Ala-Nle-NH2 (37°C, pH 4.7, mutant enzyme D30N/L63PA71V/L90M); Human immunodeficiency virus 1 [Kozisek 2007]
- 0.027 mM for PARVLAEAMR (mutant enzyme G48V/L90M); Human immunodeficiency virus 1 [Ridky 1998]
- 0.027 mM for PARVLFEAMR (mutant enzyme R8K); Human immunodeficiency virus 1 [Ridky 1998]
- 0.027 mM for PARVLIEAMR (mutant enzyme V82T); Human immunodeficiency virus 1 [Ridky 1998]
- 0.0277 mM for Abz-Arg-Val-Nle-(p-nitro)Phe-Phe-Glu-Ala-Nle-NH2 (I84V, pH 5.5); Human immunodeficiency virus 1 [Boettcher 2008]
- 0.029 mM for Lys-Ala-Arg-Val-Nle-Phe(4-NO2)-Glu-Ala-Nle-NH2 (37°C, pH 4.7, mutant enzyme D30N/L90M); Human immunodeficiency virus 1 [Kozisek 2007]
- 0.03 mM for 2-aminobenzoyl-Thr-Ile-Nle-4-nitro-Phe-Gln-Arg; Human immunodeficiency virus 1 [Chang 2010]
- 0.03 mM for Abz-Thr-Ile-Nle-Phe(NO2)-Gln-Arg (wild-type, pH 5.6, 26°C); Human immunodeficiency virus 1 [Liu 2008]
- 0.03 mM for Lys-Ala-Arg-Val-Nle-Phe(4-NO2)-Glu-Ala-Nle-Gly (37°C, pH 4.7, HIV-1 subtype B protease N88D/L90M); Human immunodeficiency virus 1 [Coman 2008]
- 0.03 mM for PARVLLEAMR (mutant enzyme G48V/L90M); Human immunodeficiency virus 1 [Ridky 1998]
- 0.031 mM for PARVLLEAMR (mutant enzyme V82T/I84V); Human immunodeficiency virus 1 [Ridky 1998]
- 0.032 mM for AETFYVDGAA (pH 5.6, 37°C, autolysis resistant enzyme form PR with the mutations Q7K/L33I/L63I/C67A/C95A); Human immunodeficiency virus 1 [Ishima 2001]
- 0.032 mM for PARVLMEAMR (wild-type enzyme); Human immunodeficiency virus 1 [Ridky 1998]
- 0.033 mM for PARVLAEAMR (wild-type enzyme); Human immunodeficiency virus 1 [Ridky 1998]
- 0.033 mM for PARVLFEAMR (mutant enzyme I84V); Human immunodeficiency virus 1 [Ridky 1998]
- 0.033 mM for PARVLLEAMR (mutant enzyme R8K); Human immunodeficiency virus 1 [Ridky 1998]
- 0.033 mM for PARVLMEAMR (mutant enzyme I84V); Human immunodeficiency virus 1 [Ridky 1998]
- 0.034 mM for PARVLLEAMR (wild-type enzyme); Human immunodeficiency virus 1 [Ridky 1998]
- 0.035 mM for Lys-Ala-Arg-Val-Nle-Phe(4-NO2)-Glu-Ala-Nle-Gly (37°C, pH 4.7, HIV-1 subtype B protease mutant 0.061 D30N/N88D); Human immunodeficiency virus 1 [Coman 2008]
- 0.036 mM for PARVLMEAMR (mutant enzyme V32I); Human immunodeficiency virus 1 [Ridky 1998]
- 0.0386 mM for Lys-Ala-Arg-Val-Nle-Phe(4-NO2)-Glu-Ala-Nle-Gly (37°C, pH 4.7, HIV-1 subtype B protease mutant D30N); Human immunodeficiency virus 1 [Coman 2008]
- 0.041 mM for Abz-Thr-Ile-Nle-Phe(NO2)-Gln-Arg (mutant I54M, pH 5.6, 26°C); Human immunodeficiency virus 1 [Liu 2008]
- 0.041 mM for AETFYVDGAA (pH 5.6, 37°C, autolysis reistant and truncated enzyme form PR-(5-99) with mutation Q7K/L33I/L63I/C67A/C95A); Human immunodeficiency virus 1 [Ishima 2001]
- 0.043 mM for Abz-Thr-Ile-Nle-Phe(NO2)-Gln-Arg (mutant I54V, pH 5.6, 26°C); Human immunodeficiency virus 1 [Liu 2008]
- 0.044 mM for CTLNFPISP (pH 5.6, 37°C, autolysis resistant enzyme form PR with the mutations Q7K/L33I/L63I/C67A/C95A); Human immunodeficiency virus 1 [Ishima 2001]
- 0.044 mM for Lys-Ala-Arg-Val-Nle-4-nitro-Phe-Glu-Ala-Nle-amide (pH 5.0, mutant V82A); Human immunodeficiency virus 1 [Tie 2004]
- 0.044 mM for PARVLVEAMR (mutant enzyme R8K); Human immunodeficiency virus 1 [Ridky 1998]
- 0.046 mM for IRKILFLDG (pH 5.6, 37°C, autolysis reistant and truncated enzyme form PR-(5-99) with mutation Q7K/L33I/L63I/C67A/C95A); Human immunodeficiency virus 1 [Ishima 2001]
- 0.046 mM for Lys-Ala-Arg-Val-Nle-4-nitro-Phe-Glu-Ala-Nle-amide (pH 5.0, 25°C, mutant G73S); Human immunodeficiency virus 1 [Liu 2005]
- 0.046 mM for PARVLAEAMR (mutant enzyme V82T); Human immunodeficiency virus 1 [Ridky 1998]
- 0.046 mM for PARVLFEAMR (mutant enzyme V82T/I84V); Human immunodeficiency virus 1 [Ridky 1998]
- 0.051 mM for PARVLAEAMR (mutant enzyme I84V); Human immunodeficiency virus 1 [Ridky 1998]
- 0.0513 mM for Abz-Ala-Arg-Val-Nle-(p-nitro)Phe-Phe-Glu-Ala-Nle-NH2 (mutant I84V, pH 5.5); Human immunodeficiency virus 1 [Boettcher 2008]
- 0.054 mM for PARVLIEAMR (mutant enzyme I84V); Human immunodeficiency virus 1 [Ridky 1998]
- 0.0549 mM for Abz-Arg-Val-Nle-(p-nitro)Phe-Phe-Glu-Ala-Nle-NH2 (I50V, pH 5.5); Human immunodeficiency virus 1 [Boettcher 2008]
- 0.055 mM for Lys-Ala-Arg-Val-Nle-4-nitro-Phe-Glu-Ala-Nle-amide (pH 5.0, mutant Q7K/L33I/L63I/C67A/C95A); Human immunodeficiency virus 1 [Tie 2004]
- 0.056 mM for PARVLAEAMR (mutant enzyme R8K); Human immunodeficiency virus 1 [Ridky 1998]
- 0.057 mM for PARVLFEAMR (mutant enzyme V82T); Human immunodeficiency virus 1 [Ridky 1998]
- 0.06 mM for KARV-Nle-Phe(NO2)-EA-Nle (pH 5.0, wild-type enzyme); Human immunodeficiency virus 1 [Mahalingam 1999]
- 0.061 mM for Lys-Ala-Arg-Val-Nle-Phe(4-NO2)-Glu-Ala-Nle-Gly (37°C, pH 4.7, HIV-1 subtype B protease mutant 0.03 D30M/L90M); Human immunodeficiency virus 1 [Coman 2008]
- 0.061 mM for PARVLLAEAMR (mutant enzyme V82T/I84V); Human immunodeficiency virus 1 [Ridky 1998]
- 0.061 mM for PARVLLEAMR (mutant enzyme V32I); Human immunodeficiency virus 1 [Ridky 1998]
- 0.064 mM for Lys-Ala-Arg-Val-Nle-Phe(4-NO2)-Glu-Ala-Nle-Gly (37°C, pH 4.7, HIV-1 subtype C protease mutant D30N); Human immunodeficiency virus 1 [Coman 2008]
- 0.064 mM for YVSQNFPIVQNR (pH 4.7); Human immunodeficiency virus 1 [Dunn 2004]
- 0.07 mM for IPFAAAQQRK (mutant enzyme V32I/I47V/V82I, in 0.5 M potassium phosphate buffer, pH 5.6, containing 10% (v/v) glycerol, 2 mM EDTA, 10 mM dithiothreitol, 4 M NaCl, at 37°C); Human immunodeficiency virus 1 [Tie 2012]
- 0.07 mM for PARVLLEAMR (mutant enzyme I84V); Human immunodeficiency virus 1 [Ridky 1998]
- 0.0706 mM for Abz-Thr-Ile-Nle-(p-nitro)Phe-Gln-Arg-NH2 (mutant I84V, pH 5.5); Human immunodeficiency virus 1 [Boettcher 2008]
- 0.071 mM for PARVLIEAMR (mutant enzyme V82T/I84V); Human immunodeficiency virus 1 [Ridky 1998]
- 0.072 mM for Abz-Lys-Ala-Arg-Val-Nle-(p-nitro)Phe-Phe-Glu-Ala-Nle-NH2 (mutant I84V, pH 5.5); Human immunodeficiency virus 1 [Boettcher 2008]
- 0.072 mM for PARVLAEAMR (mutant enzyme V82T/I84V); Human immunodeficiency virus 1 [Ridky 1998]
- 0.075 mM for KARV-Nle-Phe(NO2)-EA-Nle (pH 5.0, mutant enzyme Q7K/L33I/L63I/C67A/C95A); Human immunodeficiency virus 1 [Mahalingam 1999]
- 0.087 mM for CTLNFPISP (pH 5.6, 37°C, autolysis reistant and truncated enzyme form PR-(5-99) with mutation Q7K/L33I/L63I/C67A/C95A); Human immunodeficiency virus 1 [Ishima 2001]
- 0.09 mM for KARLMAEALK (mutant enzyme V32I/I47V/V82I, in 0.5 M potassium phosphate buffer, pH 5.6, containing 10% (v/v) glycerol, 2 mM EDTA, 10 mM dithiothreitol, 4 M NaCl, at 37°C); Human immunodeficiency virus 1 [Tie 2012]
- 0.09 mM for PARVLIEAMR (mutant enzyme G48V/L90M); Human immunodeficiency virus 1 [Ridky 1998]
- 0.091 mM for Abz-Thr-Ile-Nle-Phe(NO2)-Gln-Arg (mutant G48V, pH 5.6, 26°C); Human immunodeficiency virus 1 [Liu 2008]
- 0.1 mM for GAETFYVDGAA (pH 5.0, 37°C, wild-type enzyme); Human immunodeficiency virus 1 [Ermolieff 1997]
- 0.1 mM for PARVLVEAMR (wild-type enzyme); Human immunodeficiency virus 1 [Ridky 1998]
- 0.105 mM for PARVLAEAMR (mutant enzyme V32I); Human immunodeficiency virus 1 [Ridky 1998]
- 0.108 mM for PARVLIEAMR (mutant enzyme R8K); Human immunodeficiency virus 1 [Ridky 1998]
- 0.109 mM for Abz-Thr-Ile-Nle-Phe(NO2)-Gln-Arg (mutant I50V, pH 5.6, 26°C); Human immunodeficiency virus 1 [Liu 2008]
- 0.117 mM for Abz-Ala-Arg-Val-Nle-(p-nitro)Phe-Phe-Glu-Ala-Nle-NH2 (mutant I50V, pH 5.5); Human immunodeficiency virus 1 [Boettcher 2008]
- 0.12 mM for VSQLYPIVQ (wild type enzyme, in 0.5 M potassium phosphate buffer, pH 5.6, containing 10% (v/v) glycerol, 2 mM EDTA, 10 mM dithiothreitol, 4 M NaCl, at 37°C); Human immunodeficiency virus 1 [Tie 2012]
- 0.125 mM for REYDQILIKVS (pH 5.5, 30°C, mutant enzyme Q7K/L33I/L63I); Human immunodeficiency virus 1 [Mildner 1994]
- 0.129 mM for PARVLIEAMR (mutant enzyme V32I); Human immunodeficiency virus 1 [Ridky 1998]
- 0.13 mM for KARLMAEALK (wild type enzyme, in 0.5 M potassium phosphate buffer, pH 5.6, containing 10% (v/v) glycerol, 2 mM EDTA, 10 mM dithiothreitol, 4 M NaCl, at 37°C); Human immunodeficiency virus 1 [Tie 2012]
- 0.133 mM for KARV-Nle-Phe(NO2)-EA-Nle-NH2 (pH 5.0, 25°C, wild-type enzyme); Human immunodeficiency virus 1 [Vance 1997]
- 0.135 mM for REYDQILIKVS (pH 5.5, 30°C, wild-type enzyme); Human immunodeficiency virus 1 [Mildner 1994]
- 0.139 mM for Abz-Thr-Ile-Nle-(p-nitro)Phe-Gln-Arg-NH2 (mutant I50V, pH 5.5); Human immunodeficiency virus 1 [Boettcher 2008]
- 0.143 mM for REYDQIIIEVS (pH 5.5, 30°C, mutant enzyme Q7K/L33I/L63I); Human immunodeficiency virus 1 [Mildner 1994]
- 0.152 mM for REYDQIIIEVS (pH 5.5, 30°C, wild-type enzyme); Human immunodeficiency virus 1 [Mildner 1994]
- 0.158 mM for Abz-Lys-Ala-Arg-Val-Nle-(p-nitro)Phe-Phe-Glu-Ala-Nle-NH2 (mutant I50V, pH 5.5); Human immunodeficiency virus 1 [Boettcher 2008]
- 0.177 mM for KARV-Nle-Phe(NO2)-EA-Nle-NH2 (pH 5.0, 25°C, mutant enzyme Q7K/L33I/L63I/C67A/C95A); Human immunodeficiency virus 1 [Louis 1999b]
- 0.19 mM for VVQNYPIVQ (wild type enzyme, in 0.5 M potassium phosphate buffer, pH 5.6, containing 10% (v/v) glycerol, 2 mM EDTA, 10 mM dithiothreitol, 4 M NaCl, at 37°C); Human immunodeficiency virus 1 [Tie 2012]
- 0.192 mM for KARVLAEAMS (pH 5.6, 37°C, autolysis reistant and truncated enzyme form PR-(5-99) with mutation Q7K/L33I/L63I/C67A/C95A); Human immunodeficiency virus 1 [Ishima 2001]
- 0.202 mM for REYDQILIEVS (pH 5.5, 30°C, mutant enzyme Q7K/L33I/L63I); Human immunodeficiency virus 1 [Mildner 1994]
- 0.211 mM for Lys-Ala-Arg-Val-Nle-4-nitro-Phe-Glu-Ala-Nle-amide (pH 5.0, mutant I84V); Human immunodeficiency virus 1 [Tie 2004]
- 0.215 mM for REYDQILIEVS (pH 5.5, 30°C, wild-type enzyme); Human immunodeficiency virus 1 [Mildner 1994]
- 0.225 mM for KARV-Nle-Phe(NO2)-EA-Nle-NH2 (pH 5.0, 25°C, mutant enzyme Q7K/R8Q/L33I/L63I/C67A/C95A); Human immunodeficiency virus 1 [Louis 1999b]
- 0.23 mM for VVQNYPIVQ (mutant enzyme V32I/I47V/V82I, in 0.5 M potassium phosphate buffer, pH 5.6, containing 10% (v/v) glycerol, 2 mM EDTA, 10 mM dithiothreitol, 4 M NaCl, at 37°C); Human immunodeficiency virus 1 [Tie 2012]
- 0.231 mM for KARV-Nle-Phe(NO2)-EA-Nle-NH2 (pH 5.0, 25°C, mutant enzyme C95A); Human immunodeficiency virus 1 [Vance 1997]
- 0.24 mM for TATIMMQRGN (pH 5.0, 37°C, mutant enzyme A28S); Human immunodeficiency virus 1 [Hong 1998b]
- 0.24 mM for VSQVYPIVQ (wild type enzyme, in 0.5 M potassium phosphate buffer, pH 5.6, containing 10% (v/v) glycerol, 2 mM EDTA, 10 mM dithiothreitol, 4 M NaCl, at 37°C); Human immunodeficiency virus 1 [Tie 2012]
- 0.244 mM for KARV-Nle-Phe(NO2)-EA-Nle-NH2 (pH 5.0, 25°C, mutant enzyme C67A/C95A); Human immunodeficiency virus 1 [Vance 1997]
- 0.263 mM for KARV-Nle-Phe(NO2)-EA-Nle-NH2 (pH 5.0, 25°C, mutant enzyme C67A); Human immunodeficiency virus 1 [Vance 1997]
- 0.278 mM for KARV-Nle-Phe(NO2)-EA-Nle-NH2 (pH 5.0, 25°C, wild-type enzyme); Human immunodeficiency virus 1 [Louis 1999b]
- 0.28 mM for IPFAAAQQRK (wild type enzyme, in 0.5 M potassium phosphate buffer, pH 5.6, containing 10% (v/v) glycerol, 2 mM EDTA, 10 mM dithiothreitol, 4 M NaCl, at 37°C); Human immunodeficiency virus 1 [Tie 2012]
- 0.31 mM for Lys-Ala-Arg-Val-Nle-4-nitro-Phe-Glu-Ala-Nle-amide (pH 5.0, 25°C, mutant L24I); Human immunodeficiency virus 1 [Liu 2005]
- 0.32 mM for VLQNYPIVQ (mutant enzyme V32I/I47V/V82I, in 0.5 M potassium phosphate buffer, pH 5.6, containing 10% (v/v) glycerol, 2 mM EDTA, 10 mM dithiothreitol, 4 M NaCl, at 37°C); Human immunodeficiency virus 1 [Tie 2012]
- 0.34 mM for RQGTVSFNFPQITL (pH 5.0, 37°C, mutant enzyme A28S); Human immunodeficiency virus 1 [Ermolieff 1997, Ermolieff 1998, Hong 1998b]
- 0.35 mM for VSQVYPIVQ (mutant enzyme V32I/I47V/V82I, in 0.5 M potassium phosphate buffer, pH 5.6, containing 10% (v/v) glycerol, 2 mM EDTA, 10 mM dithiothreitol, 4 M NaCl, at 37°C); Human immunodeficiency virus 1 [Tie 2012]
- 0.38 mM for VSQLYPIVQ (mutant enzyme V32I/I47V/V82I, in 0.5 M potassium phosphate buffer, pH 5.6, containing 10% (v/v) glycerol, 2 mM EDTA, 10 mM dithiothreitol, 4 M NaCl, at 37°C); Human immunodeficiency virus 1 [Tie 2012]
- 0.4 mM for VLQNYPIVQ (wild type enzyme, in 0.5 M potassium phosphate buffer, pH 5.6, containing 10% (v/v) glycerol, 2 mM EDTA, 10 mM dithiothreitol, 4 M NaCl, at 37°C); Human immunodeficiency virus 1 [Tie 2012]
- 0.5 mM for Lys-Ala-Arg-Val-Nle-4-nitro-Phe-Glu-Ala-Nle-amide (pH 5.0, 25°C, mutant I50V); Human immunodeficiency virus 1 [Liu 2005]
- 0.5 mM for TATIMMQRGN (pH 5.0, 37°C, wild-type enzyme); Human immunodeficiency virus 1 [Ermolieff 1997]
- 0.54 mM for RQGTVSFNFPQITL (pH 5.0, 37°C, wild-type enzyme); Human immunodeficiency virus 1 [Ermolieff 1997, Ermolieff 1998, Hong 1998b]
- 0.66 mM for Ac-SQNYFLDG-NH2 (pH 6.0, 37°C); Human immunodeficiency virus 1 [Meek 1994]
- 0.66 mM for KARV-Nle-Phe(NO2)-EA-Nle-NH2 (pH 5.0, 25°C, truncated version PR-(5-99) from mutant enzyme Q7K/L33I/L63I/C67A/C95A); Human immunodeficiency virus 1 [Louis 1999b]
- 0.71 mM for DTVIEEMS (pH 5.5, 30°C, mutant enzyme Q7K/L33I/L63I); Human immunodeficiency virus 1 [Mildner 1994]
- 0.81 mM for DTVIEEMS (pH 5.5, 30°C, wild-type enzyme); Human immunodeficiency virus 1 [Mildner 1994]
- 0.87 mM for DTVVEEMS (pH 5.5, 30°C, mutant enzyme Q7K/L33I/L63I); Human immunodeficiency virus 1 [Mildner 1994]
- 0.95 mM for DTVVEEMS (pH 5.5, 30°C, wild-type enzyme); Human immunodeficiency virus 1 [Mildner 1994]
- 1.02 mM for DTVLEEMS (pH 5.5, 30°C, wild-type enzyme); Human immunodeficiency virus 1 [Mildner 1994]
- 1.11 mM for DTVLEEMS (pH 5.5, 30°C, mutant enzyme Q7K/L33I/L63I); Human immunodeficiency virus 1 [Mildner 1994]
- 1.15 mM for VSQNYPIVQ (pH 5.0, 37°C, mutant enzyme L90M); Human immunodeficiency virus 1 [Ermolieff 1997, Ermolieff 1998]
- 1.4 mM for Ac-TIMMQR-NH2; Human immunodeficiency virus 1 [Miller 1989]
- 1.5 mM for Ac-SQSYPVV-NH2 (pH 6.0, 37°C); Human immunodeficiency virus 1 [Meek 1994]
- 1.5 mM for VSQNYPIVQ (pH 5.0, 37°C, wild-type enzyme); Human immunodeficiency virus 1 [Ermolieff 1997, Ermolieff 1998]
- 2 mM for VSQNYPIV (pH 5.5, 30°C, wild-type enzyme and mutant enzyme Q7K/L33I/L63I); Human immunodeficiency virus 1 [Mildner 1994]
- 2.1 mM for Ac-RKILFLDG-NH2 (pH 6.0, 37°C); Human immunodeficiency virus 1 [Meek 1994]
- 2.2 mM for PQITLWQRP (pH 5.5, 30°C, wild-type enzyme); Human immunodeficiency virus 1 [Mildner 1994]
- 3.3 mM for VSQNYPIVQ (pH 5.0, 37°C, mutant enzyme G48H); Human immunodeficiency virus 1 [Ermolieff 1998]
- 3.8 mM for VSQNYPIVQ (pH 5.0, 37°C, mutant enzyme G48V/L90M); Human immunodeficiency virus 1 [Ermolieff 1997, Ermolieff 1998]
- 3.9 mM for Ac-RASQNYPVV-NH2 (pH 6.0, 37°C); Human immunodeficiency virus 1 [Meek 1994]
- 4.2 mM for VSQNYPIVQ (pH 5.0, 37°C, mutant enzyme V82A); Human immunodeficiency virus 1 [Ermolieff 1998]
- 5.5 mM for Ac-SQNYPVV-NH2 (pH 6.0, 37°C); Human immunodeficiency virus 1 [Meek 1994]
- 6.4 mM for KLRPGNFLQSRP (pH 5.0, 37°C, wild-type enzyme); Human immunodeficiency virus 1 [Ermolieff 1997, Ermolieff 1998]
- 9.8 mM for VSQNYPIVQ (pH 5.0, 37°C, mutant enzyme G48V); Human immunodeficiency virus 1 [Ermolieff 1997]

References:
[Miller 1989] Miller, M.; Schneider, J.; Sathyanarayana, B.K.; Toth, M.V.; Marshall, G.R.; Clawson, L.; Selk, L.; Kent, S.B.H.; Wlodawer, A. Structure of complex of synthetic HIV-1 protease with a substrate-based inhibitor at 2.3 A resolution (1989), Science, 246, 1149-1152.
[Meek 1994] Meek, T.D.; Rodriguez, E.J.; Angeles, T.S. Use of steady state kinetic methods to elucidate the kinetic and chemical mechanisms of retroviral proteases (1994), Methods Enzymol., 241, 127-156.
[Ringe 1994] Ringe, D. X-ray structures of retroviral proteases and their inhibitor-bound complexes (1994), Methods Enzymol., 241, 157-177.
[Vacca 1994] Vacca, J.P. Design of tight-binding inhibitors (1994), Methods Enzymol., 241, 311-334.
[Schramm 1993] Schramm, H.J.; Billich, A.; Jaeger, E.; Rucknagel, K.P.; Arnold, G.; Schramm, W. The inhibition of HIV-1 protease by interface peptides (1993), Biochem. Biophys. Res. Commun., 194, 595-600.
[Yamazaki 1994] Yamazaki, T.; Nicholson, L.K.; Torchia, D.A.; Wingfield, P.; Stahl, S.J.; Kaufman, J.D.; Eyerman, C.J.; Hodge, C.N.; Lam, P.Y.S.; Ru, Y.; Jadhav, P.K.; Chang, C.H.; Weber, P.C. NMR and X-Ray evidence that the HIV protease catalytic aspartyl groups have an essential role in the complex formed by the protease and a non-peptide cyclic urea-based inhibitor (1994), J. Am. Chem. Soc., 116, 10791-10792.
[Mildner 1994] Mildner, A.M.; Rothrock, D.J.; Leone, J.W.; Bannow, C.A.; Lull, J.M.; Reardon, I.M.; Sarcich, J.L.; Howe, W.J.; Tomich, C.S.C.; Smith, C.W.; Heinrikson, R.L.; Tomasselli, A.G. The HIV-1 protease as enzyme and substrate: mutagenesis of autolysis sites and generation of a stable mutant with retained kinetic properties (1994), Biochemistry, 33, 9405-9413.
[Ridky 1998] Ridky, T.W.; Kikonyogo, A.; Leis, J.; Gulnik, S.; Copeland, T.; Erickson, J.; Wlodawer, A.; Kurinov, I.; Harrison, R.W.; Weber, I.T. Drug-resistant HIV-1 proteases identify enzyme residues important for substrate selection and catalytic rate (1998), Biochemistry, 37, 13835-13845.
[Ermolieff 1997] Ermolieff, J.; Lin, X.; Tang, J. Kinetic properties of saquinavir-resistant mutants of human immunodeficiency virus type 1 protease and their implications in drug resistance in vivo (1997), Biochemistry, 36, 12364-12370.
[Ermolieff 1998] Ermolieff, J.; Lin, X.; Tang, J. The effect of substrates on the kinetics and the in vivo threshold activity of mutant HIV-1 proteases (1998), Adv. Exp. Med. Biol., 436, 47-51.
[Porter 2002] Porter, D.J.; Hanlon, M.H.; Furfine, E.S. HIV-1 protease: characterization of a catalytically competent enzyme-substrate intermediate (2002), Biochemistry, 41, 1302-1307.
[Tossi 2003] Tossi, A.; Benedetti, F.; Norbedo, S.; Skrbec, D.; Berti, F.; Romeo, D. Small hydroxyethylene-based peptidomimetics inhibiting both HIV-1 and C. albicans aspartic proteases (2003), Bioorg. Med. Chem., 11, 4719-4727.
[Mahalingam 1999] Mahalingam, B.; Louis, J.M.; Reed, C.C.; Adomat, J.M.; Krouse, J.; Wang, Y.F.; Harrison, R.W.; Weber, I.T. Structural and kinetic analysis of drug resistant mutants of HIV-1 protease (1999), Eur. J. Biochem., 263, 238-245.
[Szeltner 1996a] Szeltner, Z.; Polgar, L. Rate-determining steps in HIV-1 protease catalysis. The hydrolysis of the most specific substrate (1996), J. Biol. Chem., 271, 32180-32184.
[Vance 1997] Vance, J.E.; LeBlanc, D.A.; Wingfield, P.; London, R.E. Conformational selectivity of HIV-1 protease cleavage of X-Pro peptide bonds and its implications (1997), J. Biol. Chem., 272, 15603-15606.
[Ishima 2001] Ishima, R.; Ghirlando, R.; Tozser, J.; Gronenborn, A.M.; Torchia, D.A.; Louis, J.M. Folded monomer of HIV-1 protease (2001), J. Biol. Chem., 276, 49110-49116.
[Louis 1999b] Louis, J.M.; Clore, G.M.; Gronenborn, A.M. Autoprocessing of HIV-1 protease is tightly coupled to protein folding (1999), Nat. Struct. Biol., 6, 868-875.
[Hong 1998b] Hong, L.; Hartsuck, J.A.; Foundling, S.; Ermolieff, J.; Tang, J. Active-site mobility in human immunodeficiency virus, type 1, protease as demonstrated by crystal structure of A28S mutant (1998), Protein Sci., 7, 300-305.
[Clemente 2004] Clemente, J.C.; Moose, R.E.; Hemrajani, R.; Whitford, L.R.; Govindasamy, L.; Reutzel, R.; McKenna, R.; Agbandje-McKenna, M.; Goodenow, M.M.; Dunn, B.M. Comparing the accumulation of active- and nonactive-site mutations in the HIV-1 protease (2004), Biochemistry, 43, 12141-12151.
[Dunn 2004] Dunn, B.M. Human immunodeficiency virus 2 retropepsin (2004), Handbook of Proteolytic Enzymes (Barrett, A. J. ; Rowlings, N. D. ; Woessner, J. F. , eds. ), 1, 154-157.
[Tie 2004] Tie, Y.; Boross, P.I.; Wang, Y.F.; Gaddis, L.; Hussain, A.K.; Leshchenko, S.; Ghosh, A.K.; Louis, J.M.; Harrison, R.W.; Weber, I.T. High resolution crystal structures of HIV-1 protease with a potent non-peptide inhibitor (UIC-94017) active against multi-drug-resistant clinical strains (2004), J. Mol. Biol., 338, 341-352.
[Liu 2005] Liu, F.; Boross, P.I.; Wang, Y.F.; Tozser, J.; Louis, J.M.; Harrison, R.W.; Weber, I.T. Kinetic, stability, and structural changes in high-resolution crystal structures of HIV-1 protease with drug-resistant mutations L24I, I50V, and G73S (2005), J. Mol. Biol., 354, 789-800.
[Kovalskyy 2005] Kovalskyy, D.; Dubyna, V.; Mark, A.E.; Kornelyuk, A. A molecular dynamics study of the structural stability of HIV-1 protease under physiological conditions: the role of Na+ ions in stabilizing the active site (2005), Proteins, 58, 450-458.
[Coman 2008] Coman, R.M.; Robbins, A.H.; Fernandez, M.A.; Gilliland, C.T.; Sochet, A.A.; Goodenow, M.M.; McKenna, R.; Dunn, B.M. The contribution of naturally occurring polymorphisms in altering the biochemical and structural characteristics of HIV-1 subtype C protease (2008), Biochemistry, 47, 731-743.
[Kozisek 2007] Kozisek, M.; Bray, J.; Rezacova, P.; Saskova, K.; Brynda, J.; Pokorna, J.; Mammano, F.; Rulisek, L.; Konvalinka, J. Molecular analysis of the HIV-1 resistance development: enzymatic activities, crystal structures, and thermodynamics of nelfinavir-resistant HIV protease mutants (2007), J. Mol. Biol., 374, 1005-1016.
[Zhou 2008] Zhou, L.; Yang, Q.; Wang, Y.; Hu, Y.; Luo, X.; Bai, D.; Li, S. Synthesis and biological evaluation of novel isopropanolamine derivatives as non-peptide human immunodeficiency virus protease inhibitors (2008), Chem. Pharm. Bull., 56, 1147-1152.
[Lee 2008b] Lee, J.S.; Miyashiro, H.; Nakamura, N.; Hattori, M. Two new triterpenes from the rhizome of Dryopteris crassirhizoma, and inhibitory activities of its constituents on human immunodeficiency virus-1 protease (2008), Chem. Pharm. Bull., 56, 711-714.
[Liu 2008] Liu, F.; Kovalevsky, A.Y.; Tie, Y.; Ghosh, A.K.; Harrison, R.W.; Weber, I.T. Effect of flap mutations on structure of HIV-1 protease and inhibition by saquinavir and darunavir (2008), J. Mol. Biol., 381, 102-115.
[Boettcher 2008] Boettcher, J.; Blum, A.; Heine, A.; Diederich, W.E.; Klebe, G. Structural and kinetic analysis of pyrrolidine-based inhibitors of the drug-resistant Ile84Val mutant of HIV-1 protease (2008), J. Mol. Biol., 383, 347-357.
[Lee 2010] Lee, J.; Huh, M.S.; Kim, Y.C.; Hattori, M.; Otake, T. Lignan, sesquilignans and dilignans, novel HIV-1 protease and cytopathic effect inhibitors purified from the rhizomes of Saururus chinensis (2010), Antiviral Res., 85, 425-428.
[Chang 2010] Chang, M.W.; Giffin, M.J.; Muller, R.; Savage, J.; Lin, Y.C.; Hong, S.; Jin, W.; Whitby, L.R.; Elder, J.H.; Boger, D.L.; Torbett, B.E. Identification of broad-based HIV-1 protease inhibitors from combinatorial libraries (2010), Biochem. J., 429, 527-532.
[Jochim 2009] Jochim, A.L.; Miller, S.E.; Angelo, N.G.; Arora, P.S. Evaluation of triazolamers as active site inhibitors of HIV-1 protease (2009), Bioorg. Med. Chem. Lett., 19, 6023-6026.
[Waibel 2009] Waibel, M.; Pitrat, D.; Hasserodt, J. On the inhibition of HIV-1 protease by hydrazino-ureas displaying the N-->C=O interaction (2009), Bioorg. Med. Chem., 17, 3671-3679.
[Deeb 2010] Deeb, O.; Goodarzi, M. Exploring QSARs for inhibitory activity of non-peptide HIV-1 protease inhibitors by GA-PLS and GA-SVM (2010), Chem. Biol. Drug Des., 75, 506-514.
[Bonini 2010] Bonini, C.; Chiummiento, L.; De Bonis, M.; Di Blasio, N.; Funicello, M.; Lupattelli, P.; Pandolfo, R.; Tramutola, F.; Berti, F. Synthesis of new thienyl ring containing HIV-1 protease inhibitors: promising preliminary pharmacological evaluation against recombinant HIV-1 proteases (2010), J. Med. Chem., 53, 1451-1457.
[El Dine 2009] El Dine, R.S.; El Halawany, A.M.; Ma, C.M.; Hattori, M. Inhibition of the dimerization and active site of HIV-1 protease by secondary metabolites from the Vietnamese mushroom Ganoderma colossum (2009), J. Nat. Prod., 72, 2019-2023.
[Vathipadiekal 2010] Vathipadiekal, V.; Umasankar, P.K.; Patole, M.S.; Rao, M. Molecular cloning, over expression, and activity studies of a peptidic HIV-1 protease inhibitor: designed synthetic gene to functional recombinant peptide (2010), Peptides, 31, 16-21.
[Tie 2012] Tie, Y.; Wang, Y.F.; Boross, P.I.; Chiu, T.Y.; Ghosh, A.K.; Tozser, J.; Louis, J.M.; Harrison, R.W.; Weber, I.T. Critical differences in HIV-1 and HIV-2 protease specificity for clinical inhibitors (2012), Protein Sci., 21, 339-350.